Organism: Homo sapiens
Source: UniProt family, family

Members (4):
- MTERF1, MTERF2, MTERF3, MTERF4

Category: MTERF